# ROBINSON_LOW-TEMPERATURE_MOST_DIFF

Organism: Arabidopsis thaliana
Source: PlantGSEA

Expression profiles of the 25 Arabidopsis genes most significantly differentially regulated. (Table2 PubmedID:18808718)

Genes (25):
- AT5G02960 (Ribosomal protein S12/S23 family protein)
- HR1 (homolog of RPW8 1)
- MT2A (metallothionein 2A)
- ELIP2 (Chlorophyll A-B binding family protein)
- ELIP1 (Chlorophyll A-B binding family protein)
- COR15B (cold regulated 15b)
- TT4 (Chalcone and stilbene synthase family protein)
- AT3G50990 (Peroxidase superfamily protein)
- atpB (ATP synthase CF1 beta subunit)
- PSBO1 (PS II oxygen-evolving complex 1)
- FBA2 (fructose-bisphosphate aldolase 2)
- EARLI1 (Bifunctional inhibitor/lipid-transfer protein/seed storage 2S albumin superfamily protein)
- PSAK (photosystem I subunit K)
- LTP5 (lipid transfer protein 5)
- LHCA4 (light-harvesting chlorophyll-protein complex I subunit A4)
- LHCB2.1 (photosystem II light harvesting complex protein 2.1)
- LHB1B2 (photosystem II light harvesting complex protein B1B2)
- LHCB6 (light harvesting complex photosystem II subunit 6)
- EBP (ethylene-responsive element binding protein)
- CAT3 (catalase 3)
- CAB3 (chlorophyll A/B binding protein 3)
- PSAF (photosystem I subunit F)
- AZI1 (azelaic acid induced 1)
- CA2 (carbonic anhydrase 2)
- COR15A (cold-regulated 15a)

Collection: Literature
